Organism: Homo sapiens

Regulation collected from pathway and interaction resources:
- Signalling regulators without a cited paper, each activates [this gene product]: CLK2 [Wang]
- Binding partners, no direction known: KPNB1 [HPRD, SPIKE; PMID 15494309, 17145710]; PRPF3 [IntAct, Lit-BM-17; PMID 22365833]; SF3A3 [HINT, IntAct, SPIKE; PMID 17353931, 33961781]; SF3B1 [HINT, IntAct, SPIKE; PMID 17353931, 33961781, 35271311, 17145710]; SF3B2 [HINT, IntAct, SPIKE; PMID 17353931, 33961781, 17145710]; SNRPB [HINT, HPRD, SPIKE; PMID 15494309, 35271311, 17145710]

Intercellular roles and location: intracellular

Target: SMNDC1
Identifier: O75940
Protein name: Survival of motor neuron-related-splicing factor 30